A KEGG ortholog group

Functional classification:
- KEGG Orthology (KO) > Brite Hierarchies > Protein families: genetic information processing > Ubiquitin system
- Enzymes > 3. Hydrolases > 3.4  Acting on peptide bonds (peptidases) > 3.4.22  Cysteine endopeptidases > 3.4.22.68  Ulp1 peptidase
- Ubiquitin system > Deubiquitinating enzyme (DUB) > UBL-specific proteases (ULPs)

This ortholog is ubiquitin-like-specific protease 1C/D.
KEGG ortholog K16287
Symbol: ULP1C_D
EC: 3.4.22.68

Genes in model organisms:
- Arabidopsis thaliana (thale cress): OTS2, ULP1D
- Oryza sativa japonica (Japanese rice): 4327883, 4341072, 4352746

Cross-references:
- GO: 0016929

References:
- Conti L et al. Small ubiquitin-like modifier proteases OVERLY TOLERANT TO SALT1 and -2 regulate salt stress responses in Arabidopsis. Plant Cell 20:2894-908 (2008) doi:10.1105/tpc.108.058669
